An enzyme

[Reaction]
- (3S)-2,3-epoxy-2,3-dihydrosqualene = achilleol B

[Reactions in KEGG]
- (S)-2,3-Epoxysqualene <=> Achilleol B (R09908)

[Substrates]
- (3S)-2,3-epoxy-2,3-dihydrosqualene

[Products]
- achilleol B

[Pathways]
- Sesquiterpenoid and triterpenoid biosynthesis (map00909)

This enzyme is achilleol B synthase.
EC 5.4.99.48
Class: Isomerases > Intramolecular transferases > Transferring other groups
Systematic name: (3S)-2,3-epoxy-2,3-dihydrosqualene mutase (cyclizing, achilleol-B-forming)

[Comment]
- Achilleol B is probably formed by cleavage of the 8-14 and 9-10 bonds of (3S)-2,3-epoxy-2,3-dihydrosqualene as part of the cyclization reaction, after formation of the oleanane skeleton.

[Orthologs]
- achilleol B synthase (OSC6, K19011)

[History]
- EC 5.4.99.48 created 2011

[References]
- Ito R et al. Triterpene cyclases from Oryza sativa L.: cycloartenol, parkeol and achilleol B synthases. Org Lett 13:2678-81 (2011) PMID:21526825
